EC 2.1.1.251: methylated-thiol--coenzyme M methyltransferase

Reaction catalysed:
- methanethiol + coenzyme M = methyl-coenzyme M + hydrogen sulfide + H(+)
Comments:
- The enzyme, which is involved in methanogenesis from methylated thiols, such as methane thiol, dimethyl sulfide, and 3-(methylsulfanyl)propanoate, catalyzes two successive steps -the transfer of a methyl group from the substrate to the cobalt cofactor of a methylated-thiol-specific corrinoid protein (MtsB), and the subsequent transfer of the methyl group from the corrinoid protein to coenzyme M.
- With most other methanogenesis substrates this process is carried out by two different enzymes (for example, EC 2.1.1.90 and EC 2.1.1.246).
- The cobalt is oxidized during methylation from the Co(I) state to the Co(III) state, and is reduced back to the Co(I) form during demethylation.
Class: Transferases (EC 2.-.-.-) > Transferring one-carbon groups (EC 2.1.-.-) > Methyltransferases (EC 2.1.1.-)
Rhea reactions: methanethiol + coenzyme M = methyl-coenzyme M + hydrogen sulfide + H(+) (RHEA:32667)
Cofactors recorded on its proteins: Zn(2+) (2)

Swiss-Prot proteins (2 in 2 organisms):
- Methanosarcina barkeri: mtsA (Q48924)
- Methanosarcina mazei (strain ATCC BAA-159 / DSM 3647 / Goe1 / Go1 / JCM 11833 / OCM 88) (Methanosarcina frisia): mtsA (Q8PUA8)
